1,2-diacyl-sn-glycero-3-phospho-1D-myo-inositol
===============================================

SwissLipids class SLM:000000324.
Abbreviation: PI
Synonyms: Phosphatidyl-1D-myo-inositol | Phosphatidylinositol
Parent class: 1,2-diacyl-glycero-3-phospho-1-inositol
Formula: C11H16O13PR2
SMILES: O[C@H]1[C@H](O)[C@@H](O)[C@H](OP([O-])(=O)OC[C@@H](COC([*])=O)OC([*])=O)[C@H](O)[C@@H]1O
ChEBI: CHEBI:57880
Lipid structures in the class: 7064
PMIDs: 10079112, 10101268, 10497163, 10531358, 10625610, 10805725, 10848624, 10888667, 10931938, 11277933, 12890864, 15140260, 15588231, 16123124, 16162815, 1644792, 19075029, 20332109, 20727985, 22322963, 22822086, 7531435, 7628435, 7654206, 7890667, 7961848, 8407970, 8454637, 9235916, 9337861, 9368028, 9407135, 9463366, 9830063

2 H2O + 1,2-diacyl-sn-glycero-3-phospho-1D-myo-inositol => 1-(sn-glycero-3-phospho)-1D-myo-inositol + 2 a carboxylate + 2 H+ (RHEA:32984), catalysed by PLB1 (Saccharomyces cerevisiae S288c)
Fatty acyl-CoA + 1-acyl-sn-glycero-3-phospho-1D-myo-inositol => CoA + 1,2-diacyl-sn-glycero-3-phospho-1D-myo-inositol (RHEA:33196), catalysed by LCLAT1 (Homo sapiens)
1,2-diacyl-sn-glycero-3-phospho-1D-myo-inositol => 1,2-diacyl-sn-glycero-3-phospho-1D-myo-inositol (RHEA:38692), catalysed by Pltp (Mus musculus), CSR1 (Saccharomyces cerevisiae S288c), PDR16 (Saccharomyces cerevisiae S288c), N0815 (Saccharomyces cerevisiae S288c), SFH5 (Saccharomyces cerevisiae S288c), YM9582.04 (Saccharomyces cerevisiae S288c), PITPNC1 (Homo sapiens), PITPNM1 (Homo sapiens), PITPNA (Homo sapiens), PITPNB (Homo sapiens), rdgB (Drosophila melanogaster), PITPNA (Bos taurus), PITPNB (Bos taurus)
a CDP-diacylglycerol + myo-inositol => H+ + 1,2-diacyl-sn-glycero-3-phospho-1D-myo-inositol + CMP(2-) (RHEA:11581), catalysed by CDIPT (Homo sapiens)
ATP + 1,2-diacyl-sn-glycero-3-phospho-1D-myo-inositol => ADP + H+ + 1,2-diacyl-sn-glycero-3-phospho-1D-myo-inositol-3-phosphate (RHEA:12710), catalysed by PIK3C2A (Homo sapiens), PIK3C2B (Homo sapiens), PIK3C3 (Homo sapiens), PIK3CG (Homo sapiens), PIK3CD (Homo sapiens)
ATP + 1,2-diacyl-sn-glycero-3-phospho-1D-myo-inositol => ADP + 1,2-diacyl-sn-glycero-3-phospho-1D-myo-inositol-4-phosphate + H+ (RHEA:19878), catalysed by PI4KA (Homo sapiens), PI4KB (Homo sapiens)
1,2-diacyl-sn-glycero-3-phospho-1D-myo-inositol + H2O => H+ + 1,2-diacyl-sn-glycerol + D-myo-inositol 1-phosphate (RHEA:43485), catalysed by Plcb3 (Rattus norvegicus), Plcb1 (Rattus norvegicus), PLCB2 (Homo sapiens), PLCB4 (Bos taurus), Plcg1 (Rattus norvegicus), PLCD1 (Homo sapiens), PLCD4 (Homo sapiens)
H2O + 1,2-diacyl-sn-glycero-3-phospho-1D-myo-inositol-3-phosphate => phosphate + 1,2-diacyl-sn-glycero-3-phospho-1D-myo-inositol (RHEA:12317), catalysed by SAC1 (Saccharomyces cerevisiae S288c), Mtmr7 (Mus musculus)
1 1,2-diacyl-sn-glycero-3-phospho-1D-myo-inositol-4-phosphate + 1 H2O => 1 phosphate + 1 1,2-diacyl-sn-glycero-3-phospho-1D-myo-inositol (RHEA:55653), catalysed by SAC1 (Saccharomyces cerevisiae S288c)
1 1,2-diacyl-sn-glycero-3-phospho-1D-myo-inositol + 1 Ceramide => 1 Ceramide phosphoinositols + 1 1,2-diacyl-sn-glycerol (RHEA:55589), catalysed by AUR1 (Saccharomyces cerevisiae S288c)
1 Ceramide phosphomannosylinositols + 1 1,2-diacyl-sn-glycero-3-phospho-1D-myo-inositol => 1 Ceramide inositol phosphomannosylinositols + 1 1,2-diacyl-sn-glycerol (RHEA:55605), catalysed by IPT1 (Saccharomyces cerevisiae S288c)
1 1,2-diacyl-sn-glycero-3-phospho-1D-myo-inositol + 1 a mannosylinositol-1-phospho-N-(2-hydroxyacyl)-4R-hydroxysphingoid base => 1 1,2-diacyl-sn-glycerol + 1 an inositol phosphomannosylnositol-1-phospho-N-(2-hydroxyacyl)-4R-hydroxysphingoid base (RHEA:55609), catalysed by IPT1 (Saccharomyces cerevisiae S288c)
UDP-N-acetyl-alpha-D-glucosamine + 1,2-diacyl-sn-glycero-3-phospho-1D-myo-inositol => H+ + UDP + a 6-(N-acetyl-alpha-D-glucosaminyl)-1-phosphatidyl-1D-myo-inositol (RHEA:14790), catalysed by DPM2-PIGA-PIGC-PIGH-PIGP-PIGQ-PIGY (Homo sapiens)
Proteins acting on it or on its members in Saccharomyces cerevisiae (strain ATCC 204508 / S288c) (Baker's yeast): PLB1 (Lysophospholipase 1), SAC1 (Phosphatidylinositol-3-phosphatase SAC1), AUR1 (Inositol phosphorylceramide synthase catalytic subunit AUR1), IPT1 (Inositolphosphotransferase 1), CSR1 (Phosphatidylinositol transfer protein CSR1), PDR16 (Phosphatidylinositol transfer protein PDR16), PDR17 (Phosphatidylinositol transfer protein PDR17), SFH5 (Phosphatidylinositol transfer protein SFH5), SEC14 (SEC14 cytosolic factor)
Proteins acting on it or on its members in Homo sapiens (Human): LCLAT1 (Lysocardiolipin acyltransferase 1), CDIPT (CDP-diacylglycerol--inositol 3-phosphatidyltransferase), PIK3C2A (Phosphatidylinositol 4-phosphate 3-kinase C2 domain-containing subunit alpha), PIK3C2B (Phosphatidylinositol 4-phosphate 3-kinase C2 domain-containing subunit beta), PI4KA (Phosphatidylinositol 4-kinase alpha), PIK3C3 (Phosphatidylinositol 3-kinase catalytic subunit type 3), PIK3CG (Phosphatidylinositol 4,5-bisphosphate 3-kinase catalytic subunit gamma isoform), PLCB2 (1-phosphatidylinositol 4,5-bisphosphate phosphodiesterase beta-2), PIK3CD (Phosphatidylinositol 4,5-bisphosphate 3-kinase catalytic subunit delta isoform), PLCD1 (1-phosphatidylinositol 4,5-bisphosphate phosphodiesterase delta-1), PLCD4 (1-phosphatidylinositol 4,5-bisphosphate phosphodiesterase delta-4), PI4KB (Phosphatidylinositol 4-kinase beta), PITPNC1 (Cytoplasmic phosphatidylinositol transfer protein 1), PITPNM1 (Membrane-associated phosphatidylinositol transfer protein 1), PITPNA (Phosphatidylinositol transfer protein alpha isoform), PITPNB (Phosphatidylinositol transfer protein beta isoform), DPM2 (Dolichol phosphate-mannose biosynthesis regulatory protein)
Proteins acting on it or on its members in Mus musculus (Mouse): Pltp (Phospholipid transfer protein), Mtmr7 (Phosphatidylinositol-3-phosphate phosphatase MTMR7)
Proteins acting on it or on its members in Rattus norvegicus (Rat): Plcb3 (1-phosphatidylinositol 4,5-bisphosphate phosphodiesterase beta-3), Plcb1 (1-phosphatidylinositol 4,5-bisphosphate phosphodiesterase beta-1), Plcg1 (1-phosphatidylinositol 4,5-bisphosphate phosphodiesterase gamma-1)
Proteins acting on it or on its members in Bos taurus (Bovine): PLCB4 (1-phosphatidylinositol 4,5-bisphosphate phosphodiesterase beta-4), PITPNA (Phosphatidylinositol transfer protein alpha isoform), PITPNB (Phosphatidylinositol transfer protein beta isoform)
Proteins acting on it or on its members in Drosophila melanogaster (Fruit fly): rdgB (Protein retinal degeneration B)